# FAM83A (scaffolding CK1 anchoring protein A)

Organism: Homo sapiens
Source: PhosphoSitePlus regulatory sites

Modified sites with a known effect (1):
- Y138 phosphorylation: EKSSATVyFQTVKHN | domain FAM83 | function: ubiquitination; intracellular localization | process: carcinogenesis, induced; cell growth, induced; transcription, induced; signaling pathway regulation | note: regulates ?-catenin nuclear translocation, ubiquitination and stability, enhances Wnt/?-catenin signaling | PMID 36797256

Protein type: Unknown function
UniProt: Q86UY5
